Reaction: 1-Chloro-2,2-bis(4'-chlorophenyl)ethane + H2O <=> 2,2-Bis(4'-chlorophenyl)ethanol + Hydrochloric acid
KEGG reaction R05477

[Equation]
1-Chloro-2,2-bis(4'-chlorophenyl)ethane + H2O <=> 2,2-Bis(4'-chlorophenyl)ethanol + Hydrochloric acid

[Compounds]
  H2O (C00001, H2O)
  Hydrochloric acid (C01327, HCl)
  1-Chloro-2,2-bis(4'-chlorophenyl)ethane (C06638, C14H11Cl3)
  2,2-Bis(4'-chlorophenyl)ethanol (C06639, C14H12Cl2O)

[Substrate-product pairs]
  1-Chloro-2,2-bis(4'-chlorophenyl)ethane / 2,2-Bis(4'-chlorophenyl)ethanol (RC02005)
